Text mining of the figure suggests these Homo sapiens genes: MAPK8, TNF, MAPK9, AIFM1, BCL2L1, NFKB1, MAPK3, MAPK1, TNFRSF1A, BAX, MAPK10

Caption: RGC death induced by glaucomatous stimuli involves receptor-mediated caspase activation, and caspase-dependent and -independent components of the mitochondrial cell death pathway. Amplified ROS generation and oxidative damage are associated with both receptor-mediated and mitochondria-mediated pathways of RGC death. A critical balance between a variety of intracellular signaling pathways linked to cell survival or cell death determines whether a RGC dies or survives the glaucomatous stress (IOP, intraocular pressure; ROS, reactive oxygen species; bcl-xL and bax, anti-apoptotic and pro-apoptotic members of the bcl-2 family of proteins, respectively; aif and c, mitochondrial cell death mediators, apoptosis inducing factor and cytochrome c, respectively; TNF-α, tumor necrosis factor-alpha; TNF-R1, TNF death receptor; NO, nitric oxide; NF-κB, nuclear factor-kappaB, transcription factor; IκB, NF-κB inhibiting protein; JNK and ERK, mitogen-activated protein kinases, c-jun N-terminal kinase and extracellular signal-regulated kinase, respectively).
Paper: Oxidative Stress in Glaucomatous Neurodegeneration: Mechanisms and Consequences. Gülgün Tezel. Prog Retin Eye Res. ;25(5):490-513. PMC1820838, Figure 2
Pathway figure: RGC death induced by glaucomatous stimuli involves receptor-mediated caspase activation, and caspase-dependent and -independent components of the mitochondrial cell death pathway
